Gsdma (MGI:MGI:1889509)
GO-CAM causal activity model. Organism: Mus musculus.

Other statements:
- Gsdma (located in cytoplasm) [PMID 10967128]